SNR56 (SGD:S000006447)
Organism: Saccharomyces cerevisiae S288C
Type: Gene Ontology causal activity model

Annotated activities:
- SNR56 acts in rRNA methylation [mutant phenotype: PMID 10024243]
- SNR56 has rRNA 2'-O-ribose methylation guide activity [mutant phenotype: PMID 10024243]
Other statements:
- SNR56 (located in nucleolus) [curator inference: PMID 10024243]
- SNR56 (part of box C/D methylation guide snoRNP complex) [curator inference: PMID 10024243]